CARS1-AS1 (Homo sapiens): relations recorded in Comparative Toxicogenomics Database

CARS1-AS1 is affected by sodium arsenite [PMID 34032870].